# HISTIDINE_KINASE

Organism: Arabidopsis thaliana
Source: PlantGSEA

Histidine Kinase

Genes (15):
- EIN4 (Signal transduction histidine kinase, hybrid-type, ethylene sensor)
- CKI1 (casein kinase I)
- PHYB (phytochrome B)
- PHYA (phytochrome A)
- HK3 (histidine kinase 3)
- PHYD (phytochrome D)
- WOL (CHASE domain containing histidine kinase protein)
- HK1 (histidine kinase 1)
- HK5 (histidine kinase 5)
- HK2 (histidine kinase 2)
- ERS1 (ethylene response sensor 1)
- ERS2 (ethylene response sensor 2)
- PHYE (phytochrome E)
- ETR2 (Signal transduction histidine kinase, hybrid-type, ethylene sensor)
- ETR1 (Signal transduction histidine kinase, hybrid-type, ethylene sensor)

Collection: other
